ANO1 homodimer
Homo sapiens, CORUM

The TMEM16A(a) homodimer detected in Xenopus laevis oocytes and HEK 293 cells dissociated into monomers following denaturation with SDS, and reducing versus non-reducing SDS-PAGE provided no evidence for the presence of intersubunit disulfide bonds. Together, our data demonstrate that the Ca2+-activated chloride channel member TMEM16A shares an obligate homodimeric architecture with the hCLC-1 channel.

Synonyms: TMEM16A homodimer
Functions: chloride transmembrane transport
Drugs: Crofelemer is an agent that can inhibit dual homodimeric chloride TMEM16A (ANO1) channel, which are both involved in secretory diarrhea. Crofelemer has been investigated in several types of diarrheal illness, including acute infectious diarrhea, diarrhea in patients with HIV and diarrhea-predominant irritable bowel syndrome (PMID: 34263350).
Cell line: HEK293 cells, Xenopus laevis oocytes
Purification: cross-linking study
Reference: PMID 20974900

Subunits (1):
- ANO1 (anoctamin 1): Anoctamin-1; 2 copies
